Organism: Saccharomyces cerevisiae
Category: Metabolite Pathway / Metabolic

Description:
Phosphatidyl ethanolamine reacts with S-adenosylmethionine through a phosphatdylethanolamine N-methyltransferase resulting in the release of hydrogen ion and S-adenosylhomocysteine an a PE-NMe. The PE-NMe reacts with S'-adenosylmethionine through a phosphotidyl-N-methylethanolamine N-methyltransferase resulting in the release of hydrogen ion, s-adenosylhomocysteine and PE-NMe2. The PE-NMe2 reacts with s-adenosylmethionine through a phosphotidyl-N-methylethanolamine N-methyltransferase resuilting in the release of hydrogen ion, s-adenosylhomocysteine and PC

Reactions and transport:
1. S-Adenosylmethionine + PE(14:0/14:0) => PE-NMe(14:0/14:0) + Hydrogen Ion + S-Adenosylhomocysteine; catalysed by Phosphatidylethanolamine N-methyltransferase (CHO2); EC 2.1.1.17; in Endoplasmic Reticulum
2. PE-NMe(14:0/14:0) + S-Adenosylmethionine => PE-NMe2(14:0/14:0) + Hydrogen Ion + S-Adenosylhomocysteine; catalysed by Phosphatidyl-N-methylethanolamine N-methyltransferase (OPI3); EC 2.1.1.17,2.1.1.71; in Endoplasmic Reticulum
3. PE-NMe2(14:0/14:0) + S-Adenosylmethionine => Hydrogen Ion + S-Adenosylhomocysteine + PC(14:0/14:0); catalysed by Phosphatidyl-N-methylethanolamine N-methyltransferase (OPI3); in Endoplasmic Reticulum

Proteins:
Phosphatidyl-N-methylethanolamine N-methyltransferase (OPI3, P05375); Phosphatidylethanolamine N-methyltransferase (CHO2, P05374)

Metabolites:
Hydrogen Ion; PC(14:0/14:0); PE(14:0/14:0); PE-NMe(14:0/14:0); PE-NMe2(14:0/14:0); S-Adenosylhomocysteine; S-Adenosylmethionine

References:
PMID 20656373, PMID 11115895, PMID 16246068, PMID 8585325, PMID 2445736, PMID 9169869, PMID 8840504, PMID 8641269

Pathway: Phosphatidylcholine Biosynthesis (SMP0002489, PW002720)